MNXR130710: caspase-1

Reaction: Succinyl-YVAD (MNXM165167) + coumarin 120 (MNXM16857) = Succinyl-YVAD-7-amino-4-methylcoumarin (MNXM169170) + H2O (WATER)
Not balanced or not checked.
Compounds:
- Succinyl-YVAD (MNXM165167; sabiorkM:26841)
- coumarin 120 (MNXM16857; chebi:51771), C10H9NO2, charge 0, SMILES CC1=CC(=O)OC2=CC(N)=CC=C12
- Succinyl-YVAD-7-amino-4-methylcoumarin (MNXM169170; sabiorkM:26843)
- H2O (WATER; mnx:WATER), H2O, charge 0, SMILES [H]O[H]
EC numbers: 3.4.22.36 (caspase-1); 3.4.22.57 (caspase-4); 3.4.22.58 (caspase-5)

The same reaction in each source database:
- SABIO-RK 11686: H2O + Succinyl-YVAD-7-amino-4-methylcoumarin = NH2Mec + Succinyl-YVAD
